HAM/TSP
Homo sapiens, PhosphoSitePlus disease-associated sites

Proteins with increased modification (1):
- NEFL (neurofilament light chain): S221-p increased; S215-p increased; S103-p increased; S472-p increased; PMID 19678766
